# Mrc1
Organism: Mus musculus
Protein name: Macrophage mannose receptor 1

Receptors in cell-cell communication lists:
1. Ptprc (Receptor-type tyrosine-protein phosphatase C): listed by ConnectomeDB2025, LIANA mouse consensus; PMID 10575006
2. Siglec1 (Sialoadhesin): listed by ConnectomeDB2025; PMID 10575006